MNXR205698: reaction in the MetaNetX namespace

Reaction: uracil + alpha-D-Ribose 5-phosphate = psi-UMP + H2O
Mass and charge balanced.
Compounds:
- uracil (MNXM1368456; chebi:17568), C4H4N2O2, charge 0, SMILES O=C1C=CNC(=O)N1
- alpha-D-Ribose 5-phosphate (MNXM1560737; vmhM:r5p), C5H9O8P, charge -2, SMILES O=P([O-])([O-])OC[C@@H]1O[C@@H](O)[C@@H](O)[C@H]1O
- psi-UMP (MNXM2276; chebi:58380), C9H11N2O9P, charge -2, SMILES O=C1NC=C([C@@H]2O[C@H](COP(=O)([O-])[O-])[C@@H](O)[C@H]2O)C(=O)N1
- H2O (WATER; mnx:WATER), H2O, charge 0, SMILES [H]O[H]

The same reaction in each source database:
- VMH HMR_7744: Water + Pseudouridine 5-phosphate => uracil + alpha-D-Ribose 5-phosphate
